APOC1
Organism: Homo sapiens
Protein name: Apolipoprotein C-I

Receptors in cell-cell communication lists:
VLDLR (Very low-density lipoprotein receptor): listed by CellTalkDB, ConnectomeDB2025, LIANA consensus, LRdb, NicheNet v2, OmniPath ligrecextra; PMID 11353333, 10024503